Curated chemical-gene interactions, Comparative Toxicogenomics Database (part 31 of 110)
Organism: Homo sapiens

- [NOG protein co-treated with entinostat co-treated with the compound co-treated with 4-(5-benzo(1,3)dioxol-5-yl-4-pyridin-2-yl-1H-imidazol-2-yl)benzamide] results in increased expression of EXOSC6 mRNA (PMID 27188386)
- [NOG protein co-treated with Phenylmercuric Acetate co-treated with the compound co-treated with 4-(5-benzo(1,3)dioxol-5-yl-4-pyridin-2-yl-1H-imidazol-2-yl)benzamide] results in increased expression of EXPH5 mRNA (PMID 27188386)
- [NOG protein co-treated with Valproic Acid co-treated with the compound co-treated with 4-(5-benzo(1,3)dioxol-5-yl-4-pyridin-2-yl-1H-imidazol-2-yl)benzamide] results in increased expression of EXPH5 mRNA (PMID 27188386)
- [NOG protein co-treated with Panobinostat co-treated with the compound co-treated with 4-(5-benzo(1,3)dioxol-5-yl-4-pyridin-2-yl-1H-imidazol-2-yl)benzamide] results in decreased expression of EXT1 mRNA (PMID 27188386)
- [NOG protein co-treated with trichostatin A co-treated with the compound co-treated with 4-(5-benzo(1,3)dioxol-5-yl-4-pyridin-2-yl-1H-imidazol-2-yl)benzamide] results in decreased expression of EXT1 mRNA (PMID 27188386)
- [NOG protein co-treated with Valproic Acid co-treated with the compound co-treated with 4-(5-benzo(1,3)dioxol-5-yl-4-pyridin-2-yl-1H-imidazol-2-yl)benzamide] results in decreased expression of EXT1 mRNA (PMID 27188386)
- [NOG protein co-treated with Valproic Acid co-treated with the compound co-treated with 4-(5-benzo(1,3)dioxol-5-yl-4-pyridin-2-yl-1H-imidazol-2-yl)benzamide] results in increased expression of EYA1 mRNA (PMID 27188386)
- [NOG protein co-treated with Phenylmercuric Acetate co-treated with the compound co-treated with 4-(5-benzo(1,3)dioxol-5-yl-4-pyridin-2-yl-1H-imidazol-2-yl)benzamide] results in decreased expression of EYA2 mRNA (PMID 27188386)
- [NOG protein co-treated with Phenylmercuric Acetate co-treated with the compound co-treated with 4-(5-benzo(1,3)dioxol-5-yl-4-pyridin-2-yl-1H-imidazol-2-yl)benzamide] results in decreased expression of EYA3 mRNA (PMID 27188386)
- [NOG protein co-treated with entinostat co-treated with the compound co-treated with 4-(5-benzo(1,3)dioxol-5-yl-4-pyridin-2-yl-1H-imidazol-2-yl)benzamide] results in decreased expression of EYA4 mRNA (PMID 27188386)
- [NOG protein co-treated with trichostatin A co-treated with the compound co-treated with 4-(5-benzo(1,3)dioxol-5-yl-4-pyridin-2-yl-1H-imidazol-2-yl)benzamide] results in increased expression of EYA4 mRNA (PMID 27188386)
- [NOG protein co-treated with Valproic Acid co-treated with the compound co-treated with 4-(5-benzo(1,3)dioxol-5-yl-4-pyridin-2-yl-1H-imidazol-2-yl)benzamide] results in increased expression of EYA4 mRNA (PMID 27188386)
- [NOG protein co-treated with Vorinostat co-treated with the compound co-treated with 4-(5-benzo(1,3)dioxol-5-yl-4-pyridin-2-yl-1H-imidazol-2-yl)benzamide] results in increased expression of EYA4 mRNA (PMID 27188386)
- [NOG protein co-treated with Phenylmercuric Acetate co-treated with the compound co-treated with 4-(5-benzo(1,3)dioxol-5-yl-4-pyridin-2-yl-1H-imidazol-2-yl)benzamide] results in decreased expression of EZH1 mRNA (PMID 27188386)
- [NOG protein co-treated with Valproic Acid co-treated with the compound co-treated with 4-(5-benzo(1,3)dioxol-5-yl-4-pyridin-2-yl-1H-imidazol-2-yl)benzamide] results in decreased expression of EZH1 mRNA (PMID 27188386)
- [NOG protein co-treated with entinostat co-treated with the compound co-treated with 4-(5-benzo(1,3)dioxol-5-yl-4-pyridin-2-yl-1H-imidazol-2-yl)benzamide] results in increased expression of EZR mRNA (PMID 27188386)
- [NOG protein co-treated with Panobinostat co-treated with the compound co-treated with 4-(5-benzo(1,3)dioxol-5-yl-4-pyridin-2-yl-1H-imidazol-2-yl)benzamide] results in increased expression of EZR mRNA (PMID 27188386)
- [NOG protein co-treated with Phenylmercuric Acetate co-treated with the compound co-treated with 4-(5-benzo(1,3)dioxol-5-yl-4-pyridin-2-yl-1H-imidazol-2-yl)benzamide] results in increased expression of EZR mRNA (PMID 27188386)
- [NOG protein co-treated with trichostatin A co-treated with the compound co-treated with 4-(5-benzo(1,3)dioxol-5-yl-4-pyridin-2-yl-1H-imidazol-2-yl)benzamide] results in increased expression of EZR mRNA (PMID 27188386)
- [NOG protein co-treated with Valproic Acid co-treated with the compound co-treated with 4-(5-benzo(1,3)dioxol-5-yl-4-pyridin-2-yl-1H-imidazol-2-yl)benzamide] results in increased expression of EZR mRNA (PMID 27188386)
- [NOG protein co-treated with Vorinostat co-treated with the compound co-treated with 4-(5-benzo(1,3)dioxol-5-yl-4-pyridin-2-yl-1H-imidazol-2-yl)benzamide] results in decreased expression of F11 mRNA (PMID 27188386)
- [NOG protein co-treated with Valproic Acid co-treated with the compound co-treated with 4-(5-benzo(1,3)dioxol-5-yl-4-pyridin-2-yl-1H-imidazol-2-yl)benzamide] results in increased expression of F11R mRNA (PMID 27188386)
- [NOG protein co-treated with Vorinostat co-treated with the compound co-treated with 4-(5-benzo(1,3)dioxol-5-yl-4-pyridin-2-yl-1H-imidazol-2-yl)benzamide] results in decreased expression of F11R mRNA (PMID 27188386)
- [NOG protein co-treated with Valproic Acid co-treated with the compound co-treated with 4-(5-benzo(1,3)dioxol-5-yl-4-pyridin-2-yl-1H-imidazol-2-yl)benzamide] results in increased expression of F12 mRNA (PMID 27188386)
- [NOG protein co-treated with Phenylmercuric Acetate co-treated with the compound co-treated with 4-(5-benzo(1,3)dioxol-5-yl-4-pyridin-2-yl-1H-imidazol-2-yl)benzamide] results in increased expression of F13A1 mRNA (PMID 27188386)
- [NOG protein co-treated with Vorinostat co-treated with the compound co-treated with 4-(5-benzo(1,3)dioxol-5-yl-4-pyridin-2-yl-1H-imidazol-2-yl)benzamide] results in increased expression of F2 mRNA (PMID 27188386)
- [NOG protein co-treated with belinostat co-treated with the compound co-treated with 4-(5-benzo(1,3)dioxol-5-yl-4-pyridin-2-yl-1H-imidazol-2-yl)benzamide] results in increased expression of F2RL1 mRNA (PMID 27188386)
- [NOG protein co-treated with entinostat co-treated with the compound co-treated with 4-(5-benzo(1,3)dioxol-5-yl-4-pyridin-2-yl-1H-imidazol-2-yl)benzamide] results in increased expression of F2RL1 mRNA (PMID 27188386)
- [NOG protein co-treated with Panobinostat co-treated with the compound co-treated with 4-(5-benzo(1,3)dioxol-5-yl-4-pyridin-2-yl-1H-imidazol-2-yl)benzamide] results in increased expression of F2RL1 mRNA (PMID 27188386)
- [NOG protein co-treated with Phenylmercuric Acetate co-treated with the compound co-treated with 4-(5-benzo(1,3)dioxol-5-yl-4-pyridin-2-yl-1H-imidazol-2-yl)benzamide] results in increased expression of F2RL1 mRNA (PMID 27188386)
- [NOG protein co-treated with trichostatin A co-treated with the compound co-treated with 4-(5-benzo(1,3)dioxol-5-yl-4-pyridin-2-yl-1H-imidazol-2-yl)benzamide] results in increased expression of F2RL1 mRNA (PMID 27188386)
- [NOG protein co-treated with Valproic Acid co-treated with the compound co-treated with 4-(5-benzo(1,3)dioxol-5-yl-4-pyridin-2-yl-1H-imidazol-2-yl)benzamide] results in increased expression of F2RL1 mRNA (PMID 27188386)
- [NOG protein co-treated with entinostat co-treated with the compound co-treated with 4-(5-benzo(1,3)dioxol-5-yl-4-pyridin-2-yl-1H-imidazol-2-yl)benzamide] results in decreased expression of F2RL2 mRNA (PMID 27188386)
- [NOG protein co-treated with mercuric bromide co-treated with the compound co-treated with 4-(5-benzo(1,3)dioxol-5-yl-4-pyridin-2-yl-1H-imidazol-2-yl)benzamide] results in increased expression of F2RL2 mRNA (PMID 27188386)
- [NOG protein co-treated with Panobinostat co-treated with the compound co-treated with 4-(5-benzo(1,3)dioxol-5-yl-4-pyridin-2-yl-1H-imidazol-2-yl)benzamide] results in decreased expression of F2RL2 mRNA (PMID 27188386)
- [NOG protein co-treated with p-Chloromercuribenzoic Acid co-treated with the compound co-treated with 4-(5-benzo(1,3)dioxol-5-yl-4-pyridin-2-yl-1H-imidazol-2-yl)benzamide] results in increased expression of F2RL2 mRNA (PMID 27188386)
- [NOG protein co-treated with Phenylmercuric Acetate co-treated with the compound co-treated with 4-(5-benzo(1,3)dioxol-5-yl-4-pyridin-2-yl-1H-imidazol-2-yl)benzamide] results in increased expression of F2RL2 mRNA (PMID 27188386)
- [NOG protein co-treated with trichostatin A co-treated with the compound co-treated with 4-(5-benzo(1,3)dioxol-5-yl-4-pyridin-2-yl-1H-imidazol-2-yl)benzamide] results in decreased expression of F2RL2 mRNA (PMID 27188386)
- [NOG protein co-treated with Valproic Acid co-treated with the compound co-treated with 4-(5-benzo(1,3)dioxol-5-yl-4-pyridin-2-yl-1H-imidazol-2-yl)benzamide] results in decreased expression of F2RL2 mRNA (PMID 27188386)
- [NOG protein co-treated with Vorinostat co-treated with the compound co-treated with 4-(5-benzo(1,3)dioxol-5-yl-4-pyridin-2-yl-1H-imidazol-2-yl)benzamide] results in decreased expression of F2RL2 mRNA (PMID 27188386)
- [NOG protein co-treated with mercuric bromide co-treated with the compound co-treated with 4-(5-benzo(1,3)dioxol-5-yl-4-pyridin-2-yl-1H-imidazol-2-yl)benzamide] results in increased expression of F3 mRNA (PMID 27188386)
- [NOG protein co-treated with Phenylmercuric Acetate co-treated with the compound co-treated with 4-(5-benzo(1,3)dioxol-5-yl-4-pyridin-2-yl-1H-imidazol-2-yl)benzamide] results in increased expression of F3 mRNA (PMID 27188386)
- [NOG protein co-treated with entinostat co-treated with the compound co-treated with 4-(5-benzo(1,3)dioxol-5-yl-4-pyridin-2-yl-1H-imidazol-2-yl)benzamide] results in increased expression of F5 mRNA (PMID 27188386)
- [NOG protein co-treated with mercuric bromide co-treated with the compound co-treated with 4-(5-benzo(1,3)dioxol-5-yl-4-pyridin-2-yl-1H-imidazol-2-yl)benzamide] results in increased expression of F5 mRNA (PMID 27188386)
- [NOG protein co-treated with p-Chloromercuribenzoic Acid co-treated with the compound co-treated with 4-(5-benzo(1,3)dioxol-5-yl-4-pyridin-2-yl-1H-imidazol-2-yl)benzamide] results in increased expression of F5 mRNA (PMID 27188386)
- [NOG protein co-treated with Phenylmercuric Acetate co-treated with the compound co-treated with 4-(5-benzo(1,3)dioxol-5-yl-4-pyridin-2-yl-1H-imidazol-2-yl)benzamide] results in increased expression of F5 mRNA (PMID 27188386)
- [NOG protein co-treated with Valproic Acid co-treated with the compound co-treated with 4-(5-benzo(1,3)dioxol-5-yl-4-pyridin-2-yl-1H-imidazol-2-yl)benzamide] results in increased expression of F5 mRNA (PMID 27188386)
- [NOG protein co-treated with Valproic Acid co-treated with the compound co-treated with 4-(5-benzo(1,3)dioxol-5-yl-4-pyridin-2-yl-1H-imidazol-2-yl)benzamide] results in decreased expression of F8 mRNA (PMID 27188386)
- [NOG protein co-treated with entinostat co-treated with the compound co-treated with 4-(5-benzo(1,3)dioxol-5-yl-4-pyridin-2-yl-1H-imidazol-2-yl)benzamide] results in increased expression of FA2H mRNA (PMID 27188386)
- [NOG protein co-treated with belinostat co-treated with the compound co-treated with 4-(5-benzo(1,3)dioxol-5-yl-4-pyridin-2-yl-1H-imidazol-2-yl)benzamide] results in increased expression of FABP3 mRNA (PMID 27188386)
- [NOG protein co-treated with entinostat co-treated with the compound co-treated with 4-(5-benzo(1,3)dioxol-5-yl-4-pyridin-2-yl-1H-imidazol-2-yl)benzamide] results in increased expression of FABP3 mRNA (PMID 27188386)
- [NOG protein co-treated with Panobinostat co-treated with the compound co-treated with 4-(5-benzo(1,3)dioxol-5-yl-4-pyridin-2-yl-1H-imidazol-2-yl)benzamide] results in increased expression of FABP3 mRNA (PMID 27188386)
- [NOG protein co-treated with Vorinostat co-treated with the compound co-treated with 4-(5-benzo(1,3)dioxol-5-yl-4-pyridin-2-yl-1H-imidazol-2-yl)benzamide] results in increased expression of FABP3 mRNA (PMID 27188386)
- [NOG protein co-treated with trichostatin A co-treated with the compound co-treated with 4-(5-benzo(1,3)dioxol-5-yl-4-pyridin-2-yl-1H-imidazol-2-yl)benzamide] results in increased expression of FABP5 mRNA (PMID 27188386)
- [NOG protein co-treated with Valproic Acid co-treated with the compound co-treated with 4-(5-benzo(1,3)dioxol-5-yl-4-pyridin-2-yl-1H-imidazol-2-yl)benzamide] results in increased expression of FABP5 mRNA (PMID 27188386)
- [NOG protein co-treated with Vorinostat co-treated with the compound co-treated with 4-(5-benzo(1,3)dioxol-5-yl-4-pyridin-2-yl-1H-imidazol-2-yl)benzamide] results in increased expression of FABP5 mRNA (PMID 27188386)
- [NOG protein co-treated with p-Chloromercuribenzoic Acid co-treated with the compound co-treated with 4-(5-benzo(1,3)dioxol-5-yl-4-pyridin-2-yl-1H-imidazol-2-yl)benzamide] results in increased expression of FABP6 mRNA (PMID 27188386)
- [NOG protein co-treated with Valproic Acid co-treated with the compound co-treated with 4-(5-benzo(1,3)dioxol-5-yl-4-pyridin-2-yl-1H-imidazol-2-yl)benzamide] results in decreased expression of FABP6 mRNA (PMID 27188386)
- [NOG protein co-treated with methylmercuric chloride co-treated with the compound co-treated with 4-(5-benzo(1,3)dioxol-5-yl-4-pyridin-2-yl-1H-imidazol-2-yl)benzamide] results in decreased expression of FABP7 mRNA (PMID 27188386)
- [NOG protein co-treated with Phenylmercuric Acetate co-treated with the compound co-treated with 4-(5-benzo(1,3)dioxol-5-yl-4-pyridin-2-yl-1H-imidazol-2-yl)benzamide] results in decreased expression of FABP7 mRNA (PMID 27188386)
- [NOG protein co-treated with trichostatin A co-treated with the compound co-treated with 4-(5-benzo(1,3)dioxol-5-yl-4-pyridin-2-yl-1H-imidazol-2-yl)benzamide] results in increased expression of FABP7 mRNA (PMID 27188386)
- [NOG protein co-treated with Valproic Acid co-treated with the compound co-treated with 4-(5-benzo(1,3)dioxol-5-yl-4-pyridin-2-yl-1H-imidazol-2-yl)benzamide] results in increased expression of FABP7 mRNA (PMID 27188386)
- [NOG protein co-treated with Vorinostat co-treated with the compound co-treated with 4-(5-benzo(1,3)dioxol-5-yl-4-pyridin-2-yl-1H-imidazol-2-yl)benzamide] results in increased expression of FABP7 mRNA (PMID 27188386)
- [NOG protein co-treated with methylmercuric chloride co-treated with the compound co-treated with 4-(5-benzo(1,3)dioxol-5-yl-4-pyridin-2-yl-1H-imidazol-2-yl)benzamide] results in increased expression of FADS1 mRNA (PMID 27188386)
- [NOG protein co-treated with Valproic Acid co-treated with the compound co-treated with 4-(5-benzo(1,3)dioxol-5-yl-4-pyridin-2-yl-1H-imidazol-2-yl)benzamide] results in increased expression of FAH mRNA (PMID 27188386)
- [NOG protein co-treated with Phenylmercuric Acetate co-treated with the compound co-treated with 4-(5-benzo(1,3)dioxol-5-yl-4-pyridin-2-yl-1H-imidazol-2-yl)benzamide] results in decreased expression of FAM107A mRNA (PMID 27188386)
- [NOG protein co-treated with trichostatin A co-treated with the compound co-treated with 4-(5-benzo(1,3)dioxol-5-yl-4-pyridin-2-yl-1H-imidazol-2-yl)benzamide] results in decreased expression of FAM107A mRNA (PMID 27188386)
- [NOG protein co-treated with Valproic Acid co-treated with the compound co-treated with 4-(5-benzo(1,3)dioxol-5-yl-4-pyridin-2-yl-1H-imidazol-2-yl)benzamide] results in decreased expression of FAM107A mRNA (PMID 27188386)
- [NOG protein co-treated with Vorinostat co-treated with the compound co-treated with 4-(5-benzo(1,3)dioxol-5-yl-4-pyridin-2-yl-1H-imidazol-2-yl)benzamide] results in decreased expression of FAM107A mRNA (PMID 27188386)
- [NOG protein co-treated with trichostatin A co-treated with the compound co-treated with 4-(5-benzo(1,3)dioxol-5-yl-4-pyridin-2-yl-1H-imidazol-2-yl)benzamide] results in decreased expression of FAM107B mRNA (PMID 27188386)
- [NOG protein co-treated with Panobinostat co-treated with the compound co-treated with 4-(5-benzo(1,3)dioxol-5-yl-4-pyridin-2-yl-1H-imidazol-2-yl)benzamide] results in increased expression of FAM110B mRNA (PMID 27188386)
- [NOG protein co-treated with Phenylmercuric Acetate co-treated with the compound co-treated with 4-(5-benzo(1,3)dioxol-5-yl-4-pyridin-2-yl-1H-imidazol-2-yl)benzamide] results in increased expression of FAM110B mRNA (PMID 27188386)
- [NOG protein co-treated with trichostatin A co-treated with the compound co-treated with 4-(5-benzo(1,3)dioxol-5-yl-4-pyridin-2-yl-1H-imidazol-2-yl)benzamide] results in increased expression of FAM110B mRNA (PMID 27188386)
- [NOG protein co-treated with Valproic Acid co-treated with the compound co-treated with 4-(5-benzo(1,3)dioxol-5-yl-4-pyridin-2-yl-1H-imidazol-2-yl)benzamide] results in increased expression of FAM110B mRNA (PMID 27188386)
- [NOG protein co-treated with entinostat co-treated with the compound co-treated with 4-(5-benzo(1,3)dioxol-5-yl-4-pyridin-2-yl-1H-imidazol-2-yl)benzamide] results in increased expression of FAM110C mRNA (PMID 27188386)
- [NOG protein co-treated with mercuric bromide co-treated with the compound co-treated with 4-(5-benzo(1,3)dioxol-5-yl-4-pyridin-2-yl-1H-imidazol-2-yl)benzamide] results in increased expression of FAM110C mRNA (PMID 27188386)
- [NOG protein co-treated with p-Chloromercuribenzoic Acid co-treated with the compound co-treated with 4-(5-benzo(1,3)dioxol-5-yl-4-pyridin-2-yl-1H-imidazol-2-yl)benzamide] results in increased expression of FAM110C mRNA (PMID 27188386)
- [NOG protein co-treated with Phenylmercuric Acetate co-treated with the compound co-treated with 4-(5-benzo(1,3)dioxol-5-yl-4-pyridin-2-yl-1H-imidazol-2-yl)benzamide] results in increased expression of FAM110C mRNA (PMID 27188386)
- [NOG protein co-treated with Valproic Acid co-treated with the compound co-treated with 4-(5-benzo(1,3)dioxol-5-yl-4-pyridin-2-yl-1H-imidazol-2-yl)benzamide] results in increased expression of FAM110C mRNA (PMID 27188386)
- [NOG protein co-treated with Valproic Acid co-treated with the compound co-treated with 4-(5-benzo(1,3)dioxol-5-yl-4-pyridin-2-yl-1H-imidazol-2-yl)benzamide] results in increased expression of FAM111B mRNA (PMID 27188386)
- [NOG protein co-treated with entinostat co-treated with the compound co-treated with 4-(5-benzo(1,3)dioxol-5-yl-4-pyridin-2-yl-1H-imidazol-2-yl)benzamide] results in increased expression of FAM114A1 mRNA (PMID 27188386)
- [NOG protein co-treated with Phenylmercuric Acetate co-treated with the compound co-treated with 4-(5-benzo(1,3)dioxol-5-yl-4-pyridin-2-yl-1H-imidazol-2-yl)benzamide] results in increased expression of FAM114A1 mRNA (PMID 27188386)
- [NOG protein co-treated with Valproic Acid co-treated with the compound co-treated with 4-(5-benzo(1,3)dioxol-5-yl-4-pyridin-2-yl-1H-imidazol-2-yl)benzamide] results in increased expression of FAM114A1 mRNA (PMID 27188386)
- [NOG protein co-treated with Vorinostat co-treated with the compound co-treated with 4-(5-benzo(1,3)dioxol-5-yl-4-pyridin-2-yl-1H-imidazol-2-yl)benzamide] results in increased expression of FAM114A1 mRNA (PMID 27188386)
- [NOG protein co-treated with Phenylmercuric Acetate co-treated with the compound co-treated with 4-(5-benzo(1,3)dioxol-5-yl-4-pyridin-2-yl-1H-imidazol-2-yl)benzamide] results in decreased expression of FAM117A mRNA (PMID 27188386)
- [NOG protein co-treated with trichostatin A co-treated with the compound co-treated with 4-(5-benzo(1,3)dioxol-5-yl-4-pyridin-2-yl-1H-imidazol-2-yl)benzamide] results in decreased expression of FAM117A mRNA (PMID 27188386)
- [NOG protein co-treated with Phenylmercuric Acetate co-treated with the compound co-treated with 4-(5-benzo(1,3)dioxol-5-yl-4-pyridin-2-yl-1H-imidazol-2-yl)benzamide] results in decreased expression of FAM117B mRNA (PMID 27188386)
- [NOG protein co-treated with methylmercuric chloride co-treated with the compound co-treated with 4-(5-benzo(1,3)dioxol-5-yl-4-pyridin-2-yl-1H-imidazol-2-yl)benzamide] results in increased expression of FAM120A mRNA (PMID 27188386)
- [NOG protein co-treated with mercuric bromide co-treated with the compound co-treated with 4-(5-benzo(1,3)dioxol-5-yl-4-pyridin-2-yl-1H-imidazol-2-yl)benzamide] results in decreased expression of FAM124A mRNA (PMID 27188386)
- [NOG protein co-treated with Panobinostat co-treated with the compound co-treated with 4-(5-benzo(1,3)dioxol-5-yl-4-pyridin-2-yl-1H-imidazol-2-yl)benzamide] results in decreased expression of FAM124A mRNA (PMID 27188386)
- [NOG protein co-treated with p-Chloromercuribenzoic Acid co-treated with the compound co-treated with 4-(5-benzo(1,3)dioxol-5-yl-4-pyridin-2-yl-1H-imidazol-2-yl)benzamide] results in decreased expression of FAM124A mRNA (PMID 27188386)
- [NOG protein co-treated with Phenylmercuric Acetate co-treated with the compound co-treated with 4-(5-benzo(1,3)dioxol-5-yl-4-pyridin-2-yl-1H-imidazol-2-yl)benzamide] results in decreased expression of FAM124A mRNA (PMID 27188386)
- [NOG protein co-treated with trichostatin A co-treated with the compound co-treated with 4-(5-benzo(1,3)dioxol-5-yl-4-pyridin-2-yl-1H-imidazol-2-yl)benzamide] results in decreased expression of FAM124A mRNA (PMID 27188386)
- [NOG protein co-treated with Valproic Acid co-treated with the compound co-treated with 4-(5-benzo(1,3)dioxol-5-yl-4-pyridin-2-yl-1H-imidazol-2-yl)benzamide] results in decreased expression of FAM124A mRNA (PMID 27188386)
- [NOG protein co-treated with Phenylmercuric Acetate co-treated with the compound co-treated with 4-(5-benzo(1,3)dioxol-5-yl-4-pyridin-2-yl-1H-imidazol-2-yl)benzamide] results in decreased expression of FAM131B mRNA (PMID 27188386)
- [NOG protein co-treated with trichostatin A co-treated with the compound co-treated with 4-(5-benzo(1,3)dioxol-5-yl-4-pyridin-2-yl-1H-imidazol-2-yl)benzamide] results in decreased expression of FAM131B mRNA (PMID 27188386)
- [NOG protein co-treated with Valproic Acid co-treated with the compound co-treated with 4-(5-benzo(1,3)dioxol-5-yl-4-pyridin-2-yl-1H-imidazol-2-yl)benzamide] results in decreased expression of FAM131B mRNA (PMID 27188386)
- [NOG protein co-treated with Valproic Acid co-treated with the compound co-treated with 4-(5-benzo(1,3)dioxol-5-yl-4-pyridin-2-yl-1H-imidazol-2-yl)benzamide] results in decreased expression of FAM135A mRNA (PMID 27188386)
- [NOG protein co-treated with Valproic Acid co-treated with the compound co-treated with 4-(5-benzo(1,3)dioxol-5-yl-4-pyridin-2-yl-1H-imidazol-2-yl)benzamide] results in decreased expression of FAM136A mRNA (PMID 27188386)
- [NOG protein co-treated with mercuric bromide co-treated with the compound co-treated with 4-(5-benzo(1,3)dioxol-5-yl-4-pyridin-2-yl-1H-imidazol-2-yl)benzamide] results in increased expression of FAM13C mRNA (PMID 27188386)
- [NOG protein co-treated with Panobinostat co-treated with the compound co-treated with 4-(5-benzo(1,3)dioxol-5-yl-4-pyridin-2-yl-1H-imidazol-2-yl)benzamide] results in increased expression of FAM13C mRNA (PMID 27188386)
- [NOG protein co-treated with Phenylmercuric Acetate co-treated with the compound co-treated with 4-(5-benzo(1,3)dioxol-5-yl-4-pyridin-2-yl-1H-imidazol-2-yl)benzamide] results in increased expression of FAM13C mRNA (PMID 27188386)
- [NOG protein co-treated with trichostatin A co-treated with the compound co-treated with 4-(5-benzo(1,3)dioxol-5-yl-4-pyridin-2-yl-1H-imidazol-2-yl)benzamide] results in increased expression of FAM13C mRNA (PMID 27188386)
- [NOG protein co-treated with Valproic Acid co-treated with the compound co-treated with 4-(5-benzo(1,3)dioxol-5-yl-4-pyridin-2-yl-1H-imidazol-2-yl)benzamide] results in increased expression of FAM13C mRNA (PMID 27188386)
- [NOG protein co-treated with Vorinostat co-treated with the compound co-treated with 4-(5-benzo(1,3)dioxol-5-yl-4-pyridin-2-yl-1H-imidazol-2-yl)benzamide] results in increased expression of FAM13C mRNA (PMID 27188386)
- [NOG protein co-treated with mercuric bromide co-treated with the compound co-treated with 4-(5-benzo(1,3)dioxol-5-yl-4-pyridin-2-yl-1H-imidazol-2-yl)benzamide] results in decreased expression of FAM149A mRNA (PMID 27188386)
- [NOG protein co-treated with Panobinostat co-treated with the compound co-treated with 4-(5-benzo(1,3)dioxol-5-yl-4-pyridin-2-yl-1H-imidazol-2-yl)benzamide] results in decreased expression of FAM149A mRNA (PMID 27188386)
- [NOG protein co-treated with p-Chloromercuribenzoic Acid co-treated with the compound co-treated with 4-(5-benzo(1,3)dioxol-5-yl-4-pyridin-2-yl-1H-imidazol-2-yl)benzamide] results in decreased expression of FAM149A mRNA (PMID 27188386)
- [NOG protein co-treated with trichostatin A co-treated with the compound co-treated with 4-(5-benzo(1,3)dioxol-5-yl-4-pyridin-2-yl-1H-imidazol-2-yl)benzamide] results in decreased expression of FAM149A mRNA (PMID 27188386)
- [NOG protein co-treated with Vorinostat co-treated with the compound co-treated with 4-(5-benzo(1,3)dioxol-5-yl-4-pyridin-2-yl-1H-imidazol-2-yl)benzamide] results in decreased expression of FAM149A mRNA (PMID 27188386)
- [NOG protein co-treated with entinostat co-treated with the compound co-treated with 4-(5-benzo(1,3)dioxol-5-yl-4-pyridin-2-yl-1H-imidazol-2-yl)benzamide] results in increased expression of FAM162A mRNA (PMID 27188386)
- [NOG protein co-treated with trichostatin A co-treated with the compound co-treated with 4-(5-benzo(1,3)dioxol-5-yl-4-pyridin-2-yl-1H-imidazol-2-yl)benzamide] results in increased expression of FAM162A mRNA (PMID 27188386)
- [NOG protein co-treated with Valproic Acid co-treated with the compound co-treated with 4-(5-benzo(1,3)dioxol-5-yl-4-pyridin-2-yl-1H-imidazol-2-yl)benzamide] results in increased expression of FAM162A mRNA (PMID 27188386)
- [NOG protein co-treated with Vorinostat co-treated with the compound co-treated with 4-(5-benzo(1,3)dioxol-5-yl-4-pyridin-2-yl-1H-imidazol-2-yl)benzamide] results in increased expression of FAM162A mRNA (PMID 27188386)
- [NOG protein co-treated with belinostat co-treated with the compound co-treated with 4-(5-benzo(1,3)dioxol-5-yl-4-pyridin-2-yl-1H-imidazol-2-yl)benzamide] results in increased expression of FAM162B mRNA (PMID 27188386)
- [NOG protein co-treated with entinostat co-treated with the compound co-treated with 4-(5-benzo(1,3)dioxol-5-yl-4-pyridin-2-yl-1H-imidazol-2-yl)benzamide] results in increased expression of FAM162B mRNA (PMID 27188386)
- [NOG protein co-treated with mercuric bromide co-treated with the compound co-treated with 4-(5-benzo(1,3)dioxol-5-yl-4-pyridin-2-yl-1H-imidazol-2-yl)benzamide] results in increased expression of FAM162B mRNA (PMID 27188386)
- [NOG protein co-treated with Panobinostat co-treated with the compound co-treated with 4-(5-benzo(1,3)dioxol-5-yl-4-pyridin-2-yl-1H-imidazol-2-yl)benzamide] results in increased expression of FAM162B mRNA (PMID 27188386)
- [NOG protein co-treated with trichostatin A co-treated with the compound co-treated with 4-(5-benzo(1,3)dioxol-5-yl-4-pyridin-2-yl-1H-imidazol-2-yl)benzamide] results in increased expression of FAM162B mRNA (PMID 27188386)
- [NOG protein co-treated with Valproic Acid co-treated with the compound co-treated with 4-(5-benzo(1,3)dioxol-5-yl-4-pyridin-2-yl-1H-imidazol-2-yl)benzamide] results in increased expression of FAM162B mRNA (PMID 27188386)
- [NOG protein co-treated with Vorinostat co-treated with the compound co-treated with 4-(5-benzo(1,3)dioxol-5-yl-4-pyridin-2-yl-1H-imidazol-2-yl)benzamide] results in increased expression of FAM162B mRNA (PMID 27188386)
- [NOG protein co-treated with Panobinostat co-treated with the compound co-treated with 4-(5-benzo(1,3)dioxol-5-yl-4-pyridin-2-yl-1H-imidazol-2-yl)benzamide] results in decreased expression of FAM168A mRNA (PMID 27188386)
- [NOG protein co-treated with Phenylmercuric Acetate co-treated with the compound co-treated with 4-(5-benzo(1,3)dioxol-5-yl-4-pyridin-2-yl-1H-imidazol-2-yl)benzamide] results in decreased expression of FAM168A mRNA (PMID 27188386)
- [NOG protein co-treated with trichostatin A co-treated with the compound co-treated with 4-(5-benzo(1,3)dioxol-5-yl-4-pyridin-2-yl-1H-imidazol-2-yl)benzamide] results in decreased expression of FAM168A mRNA (PMID 27188386)
- [NOG protein co-treated with Valproic Acid co-treated with the compound co-treated with 4-(5-benzo(1,3)dioxol-5-yl-4-pyridin-2-yl-1H-imidazol-2-yl)benzamide] results in decreased expression of FAM168A mRNA (PMID 27188386)
- [NOG protein co-treated with mercuric bromide co-treated with the compound co-treated with 4-(5-benzo(1,3)dioxol-5-yl-4-pyridin-2-yl-1H-imidazol-2-yl)benzamide] results in increased expression of FAM169A mRNA (PMID 27188386)
- [NOG protein co-treated with Phenylmercuric Acetate co-treated with the compound co-treated with 4-(5-benzo(1,3)dioxol-5-yl-4-pyridin-2-yl-1H-imidazol-2-yl)benzamide] results in increased expression of FAM169A mRNA (PMID 27188386)
- [NOG protein co-treated with trichostatin A co-treated with the compound co-treated with 4-(5-benzo(1,3)dioxol-5-yl-4-pyridin-2-yl-1H-imidazol-2-yl)benzamide] results in decreased expression of FAM171B mRNA (PMID 27188386)
- [NOG protein co-treated with Valproic Acid co-treated with the compound co-treated with 4-(5-benzo(1,3)dioxol-5-yl-4-pyridin-2-yl-1H-imidazol-2-yl)benzamide] results in decreased expression of FAM174B mRNA (PMID 27188386)
- [NOG protein co-treated with entinostat co-treated with the compound co-treated with 4-(5-benzo(1,3)dioxol-5-yl-4-pyridin-2-yl-1H-imidazol-2-yl)benzamide] results in increased expression of FAM181B mRNA (PMID 27188386)
- [NOG protein co-treated with Phenylmercuric Acetate co-treated with the compound co-treated with 4-(5-benzo(1,3)dioxol-5-yl-4-pyridin-2-yl-1H-imidazol-2-yl)benzamide] results in increased expression of FAM181B mRNA (PMID 27188386)
- [NOG protein co-treated with Vorinostat co-treated with the compound co-treated with 4-(5-benzo(1,3)dioxol-5-yl-4-pyridin-2-yl-1H-imidazol-2-yl)benzamide] results in increased expression of FAM181B mRNA (PMID 27188386)
- [NOG protein co-treated with Valproic Acid co-treated with the compound co-treated with 4-(5-benzo(1,3)dioxol-5-yl-4-pyridin-2-yl-1H-imidazol-2-yl)benzamide] results in increased expression of FAM184A mRNA (PMID 27188386)

Compound: dorsomorphin (MeSH C516138)
